Curated chemical-gene interactions, Comparative Toxicogenomics Database
Organism: Homo sapiens

The compound results in increased expression of mRNA:
- ADA, AGPAT4, AJAP1, APLP2, BAG2, CD1D, CD300A, CD300LB, CD300LF, COL5A3, DCSTAMP, DHRS3, DNAJC5B, ETS2, FN1, GDF15, GUSB, HIPK2, INPP5F, ITGAE, LAIR1, LILRA1, NRIP1, NRIP3, OLR1, OMA1, PAPSS2, PLBD1, PLPP3, PRAM1, RAB20, RBP1, RFLNB, RHOBTB3, SEL1L3, SIGLEC17P, SLC26A11, SLITRK4, SNAI3, TBC1D2, TBL2, TGM2, THBS3 (PMID 16982809)
- CGB3, CYP19A1 (PMID 15941851)
- CYP26A1 (PMID 10953040)
- GALM (PMID 18052213)
- OAS2 (PMID 16636311)
- OCLN (PMID 16982755)

The compound results in decreased expression of mRNA:
- AGRN, ATP2B1, C16orf46, CALCRL, CD1A, CDR2L, CTTNBP2, DMPK, DMWD, FAM241A, FUT7, GOLGA8A, GPD1L, H2BC5, HLX, IL1R1, IL1RAP, IPCEF1, KIAA0040, KIFC2, LELP1, LRP11, MAN1C1, MAP3K6, MAP4K1, METRN, MGAT4C, MYORG, NDRG2, NUDT7, PALD1, PDLIM2, PDLIM4, PHETA1, PHLDA2, PON2, QPRT, RAB15, RAP1GAP, REPS2, RFXAP, SELPLG, SSMEM1, TACSTD2, TBL1X, TMEM14A, TNFSF12, TNS1, ZBTB7B (PMID 16982809)

The compound results in increased activity of protein:
- FAS, TNF, TNFSF10 (PMID 15703382)
- IRF1 (PMID 16636311)
- NR1H4 (PMID 25257666)
- RXRA (PMID 21543282)
- STS (PMID 16178010)
- TGM2 (PMID 2884032)

The compound results in increased expression of protein:
- IFNGR1, IRF1 (PMID 16085646)
- CD38 (PMID 16329108)
- RARA (PMID 16636311)

The compound results in decreased activity of protein:
- AR (PMID 25257666)

The compound affects the localization of protein:
- CDKN1B (PMID 16618747)

The compound results in decreased expression of protein:
- RARA (PMID 30076181)

Interactions in context:
- the compound promotes the reaction [Tretinoin results in increased expression of ABCG2 mRNA] (PMID 20562004)
- Ro 41-5253 inhibits the reaction [the compound results in increased expression of CD1D mRNA] (PMID 17392484)
- 2-(2-amino-3-methoxyphenyl)-4H-1-benzopyran-4-one inhibits the reaction [the compound results in increased expression of CD38 protein] (PMID 16329108)
- [Ro 25-6603 co-treated with the compound] results in increased expression of CD38 protein (PMID 16329108)
- Ro 41-5253 inhibits the reaction [the compound results in increased expression of CYP26A1 mRNA] (PMID 10953040)
- Ro 41-5253 inhibits the reaction [the compound results in increased expression of IFNGR1 protein] (PMID 16085646)
- the compound affects the localization of [the compound results in increased expression of IRF1 protein] (PMID 16636311)
- Ro 41-5253 inhibits the reaction [the compound results in increased expression of IRF1 protein] (PMID 16085646, 16636311)
- Tretinoin promotes the reaction [the compound results in increased activity of IRF1 protein] (PMID 16636311)
- [the compound co-treated with Retinoids] results in increased phosphorylation of and results in increased activity of MAPK1 protein (PMID 15383624)
- [the compound co-treated with Retinoids] results in increased phosphorylation of and results in increased activity of MAPK3 protein (PMID 15383624)
- the compound inhibits the reaction [Chenodeoxycholic Acid results in increased activity of NR1H4 protein] (PMID 25257666)
- Ro 41-5253 inhibits the reaction [the compound results in increased expression of OAS2 mRNA] (PMID 16636311)
- 2-bromopalmitate inhibits the reaction [the compound results in decreased expression of RARA protein] (PMID 30076181)
- the compound binds to and results in increased activity of RARA protein (PMID 10779427, 16178010)
- the compound inhibits the reaction [Ro 41-5253 results in decreased activity of RARA protein] (PMID 17290005)
- [the compound co-treated with Retinoids] results in decreased phosphorylation of RB1 protein (PMID 15383624)
- the compound results in increased phosphorylation of and results in increased activity of STAT1 protein (PMID 16085646)
- Ro 41-5253 inhibits the reaction [the compound results in increased phosphorylation of and results in increased activity of STAT1 protein] (PMID 16085646)
- [the compound co-treated with Retinoids] results in decreased expression of TERT mRNA (PMID 16482212)
- [the compound co-treated with CD 2425] results in increased activity of TGM2 protein (PMID 9516142)

Effects on cell and tissue processes:
- the compound results in decreased apoptotic process, in T-Lymphocytes, Cells, Cultured (PMID 14978018)
- [the compound co-treated with Retinoids] results in decreased cell cycle, in HL-60 Cells (PMID 15383624)
- [the compound co-treated with Retinoids] results in increased cell differentiation, in HL-60 Cells (PMID 15383624)
- the compound promotes the reaction [CPG-oligonucleotide results in increased cell population proliferation], in B-Lymphocytes, Cells, Cultured (PMID 17209053)
- the compound affects cellular component organization, in Bone and Bones, Cell Line, Tumor (PMID 35483669)
- CD2665 inhibits the reaction [the compound affects cellular component organization], in Bone and Bones, Cell Line, Tumor (PMID 35483669)
- Quinolines analog inhibits the reaction [the compound affects cellular component organization], in Bone and Bones, Cell Line, Tumor (PMID 35483669)
- 2-bromopalmitate promotes the reaction [the compound results in increased granulocyte differentiation], in Blood, Cell Line, Tumor (PMID 30076181)
- the compound results in increased granulocyte differentiation, in Blood, Cell Line, Tumor (PMID 30076181)
- the compound promotes the reaction [FAS protein results in increased positive regulation of apoptotic process], in HeLa Cells (PMID 15703382)
- the compound promotes the reaction [TNF protein results in increased positive regulation of apoptotic process], in HeLa Cells (PMID 15703382)
- the compound promotes the reaction [TNFSF10 protein results in increased positive regulation of apoptotic process], in HeLa Cells (PMID 15703382)
- the compound results in increased positive regulation of granulocyte differentiation, in HL-60 Cells (PMID 2884032)
- the compound results in increased positive regulation of retinoic acid receptor signaling pathway, in Bone and Bones, Cell Line, Tumor (PMID 35483669)

Compound: Am 580 (MeSH C068073)
